A drug group

This drug group is Octenidine.
KEGG drug group DG01888

Members:
- D08289  Octenidine (INN)
- D05222  Octenidine hydrochloride (USAN)
- D05223  Octenidine saccharin (USAN)

Comment:
- ATC code: A01AB24 R02AA21
